N'-((2-hydroxyphenyl)carbonothioyl)pyridine-2-carbohydrazide
Homo sapiens, Comparative Toxicogenomics Database, MeSH C516322

Interactions in context:
- [Copper binds to N'-((2-hydroxyphenyl)carbonothioyl)pyridine-2-carbohydrazide] which results in increased expression of HSPA8 protein (PMID 16600465)
- [Manganese binds to N'-((2-hydroxyphenyl)carbonothioyl)pyridine-2-carbohydrazide] which results in increased expression of HSPA8 protein (PMID 16600465)
- [Copper binds to N'-((2-hydroxyphenyl)carbonothioyl)pyridine-2-carbohydrazide] which results in decreased activity of NMT1 protein (PMID 16600465)
- [Manganese binds to N'-((2-hydroxyphenyl)carbonothioyl)pyridine-2-carbohydrazide] which results in decreased activity of NMT1 protein (PMID 16600465)
- [Copper binds to N'-((2-hydroxyphenyl)carbonothioyl)pyridine-2-carbohydrazide] which results in decreased expression of SRC protein (PMID 16600465)
- [Manganese binds to N'-((2-hydroxyphenyl)carbonothioyl)pyridine-2-carbohydrazide] which results in decreased expression of SRC protein (PMID 16600465)
